Reaction: NADP+ + Dihydrophloroglucinol <-> H+ + NADPH + Phloroglucinol (SABIO-RK)
Pathways: Aminobenzoate degradation; Microbial metabolism in diverse environments
KEGG Reaction: R05308